# MPP10 subcomplex
Organism: Homo sapiens
Source: HGNC, mainclass

Members (3):
IMP3, IMP4, MPHOSPH10